Pathway figure: Hyaluronan-related genes HAS2, HYAL1-4, PH20 and HYALP1 are associated with prognosis, cell viability and spheroid formation capacity in ovarian cancer
Paper: The hyaluronan-related genes HAS2, HYAL1-4, PH20 and HYALP1 are associated with prognosis, cell viability and spheroid formation capacity in ovarian cancer. Jette Riecks, et al. J Cancer Res Clin Oncol. 2022;148(12):3399-3419. PMC9587083, F7
Text mining of the figure suggests these Homo sapiens genes: ADAM2, WWOX, SPAG9, HYAL2, HAS3, HYAL3, HAS2, IDUA, CD44, GUSB, ARSB, HMMR, HYAL4, VCAN
Text mining of the figure suggests these Mus musculus genes: Adam2, Wwox, Spag9, Hyal2, Has3, Hyal3, Has2, Idua, Cd44, Gusb, Arsb, Hmmr, Hyal4, Vcan

Caption: STRING analysis for protein–protein interactions of HA pathway constituents. With the use of STRING database (https://string-db.org) the interactions of the proteins, analyzed in this study, are shown. Medium confidence threshold of 0.004
